Reaction: PMF (MNXM01) [side 1] + Glutaminyl-Histidyl-Histidine (MNXM744706) [side 1] = PMF (MNXM01) [side 2] + Glutaminyl-Histidyl-Histidine (MNXM744706) [side 2]
Mass and charge balanced. Transport between compartments.
Compounds:
- PMF (MNXM01; mnx:PMF), H, charge 1, SMILES [H+]
- Glutaminyl-Histidyl-Histidine (MNXM744706; biggM:glnhishis), C17H24N8O5, charge 0, SMILES NC(=O)CC[C@@H](N)C(=O)N[C@@H](CC1=CNC=N1)C(=O)N[C@H](CC1=CNC=N1)C(=O)O

The same reaction in each source database:
- BiGG: H+ [cytosol] + Glutaminyl-Histidyl-Histidine [cytosol] = H+ [extracellular] + Glutaminyl-Histidyl-Histidine [extracellular]
- VMH: h [extracellular] + Glutaminyl-Histidyl-Histidine [extracellular] => h [cytosol] + Glutaminyl-Histidyl-Histidine [cytosol]

Names: Transport of GlnHisHis, Extracellular

Source identifiers: BiGG GLNHISHISt, VMH GLNHISHISt
MetaNetX MNXR157783
